Pathway figure: Proposed working model linking ABA signaling in rice roots to the response to high-NH4+ stress
Paper: Endogenous ABA alleviates rice ammonium toxicity by reducing ROS and free ammonium via regulation of the SAPK9–bZIP20 pathway. Li Sun, et al. J Exp Bot. 2020 Jul 25;71(15):4562-4577. PMC7475098, F10

Caption: Proposed working model linking ABA signaling in rice roots to the response to high-NH4+ stress. Under HA stress, OsSAPK9–OsbZIP20 mediated ABA signaling via three routes to relieve HA inhibition of root growth. First, ABA strengthens NH4+ assimilation by increasing GS, GOGAT, and GDH enzyme activities, reducing free NH4+ accumulation in roots. Secondly, ABA fortifies the antioxidant apparatus by increasing the enzyme activities of SOD, CAT, and APX, reducing ROS levels and oxidative stress damage. Thirdly, the transcription factor OsbZIP20 up-regulates LEAs to facilitate adaptation to HA stress.
